DARPP-32 events
Signed pathway graph from Reactome. Organism: Homo sapiens.
Genes (5): CDK5, PDE4B, PPP1CA, PPP1R1B, PRKACA

ATP activates or gives rise to (+) PPP1R1B; ADP; PDE4B
H2O activates or gives rise to (+) AMP; phosphate; PPP1R1B
PRKACA activates or gives rise to (+) ADP; PDE4B
cAMP activates or gives rise to (+) AMP
cAMP:PKA regulatory subunit is a complex of PKA tetramer, cAMP
PKA catalytic subunit is released or formed from PKA tetramer, cAMP
CDK5 activates or gives rise to (+) PPP1R1B
PDE 4 activates or gives rise to (+) AMP
PP2A-ABdeltaC complex activates or gives rise to (+) PPP1R1B
PP2B catalytic (Fe3+, Zn2+):Active Calmodulin is a complex of PP2B catalytic (Fe3+, Zn2+), Ca(4)CaM
PP2B complex activates or gives rise to (+) PPP1R1B
PPP1R1B activates or gives rise to (+) ADP; phosphate; PPP1R1B
PPP1R1B inhibits (-) PDE4B
Phosphorylated (Thr75) DARPP-32:PKA is a complex of Phosphorylated (Thr75) DARPP-32:PKA, PPP1R1B, PRKACA
PDE4B activates or gives rise to (+) ADP; PDE4B
Phosphorylated (T34) DARPP-32:PP1A is a complex of Phosphorylated (T34) DARPP-32:PP1A, PPP1R1B, PPP1CA